Reaction class: C1c-C1y:O1a+*-*+O2x:C1c+C2b-C1y+C2b; O1a-O2x:*-C1y:C1c-C1y
KEGG reaction class RC01184 (atom-type changes at the reaction centre, the different atoms and the matched atoms)

## Substrate-product pairs
  (5Z,9E,14Z)-(8xi,11xi,12S)-8,11,12-Trihydroxyicosa-5,9,14-trienoate / (5Z,9E,14Z)-(8xi,11R,12S)-11,12-Epoxy-8-hydroxyicosa-5,9,14-trienoic acid
  11H-14,15-EETA / 11,14,15-THETA
  Lipoxin A4 / 5,6-Epoxytetraene
  Hepoxilin A3 / Trioxilin A3
  15H-11,12-EETA / 11,12,15-THETA

## Reactions
  (5Z,9E,14Z)-(8xi,11R,12S)-11,12-Epoxy-8-hydroxyicosa-5,9,14-trienoic acid + H2O <=> (5Z,9E,14Z)-(8xi,11xi,12S)-8,11,12-Trihydroxyicosa-5,9,14-trienoate (R04609)
  11H-14,15-EETA + H2O <=> 11,14,15-THETA (R07045)
  5,6-Epoxytetraene + H2O <=> Lipoxin A4 (R07031)
  Hepoxilin A3 + H2O <=> Trioxilin A3 (R07036)
  15H-11,12-EETA + H2O <=> 11,12,15-THETA (R07044)

## Pathways
  Arachidonic acid metabolism (rn00590)
  Metabolic pathways (rn01100)

## Orthologs
  cytochrome P450 family 2 subfamily J [EC:1.14.14.1 1.14.14.73 1.14.14.74 1.14.14.75] (K07418)
